Pathway figure: Lipopolysaccharide induces apoptosis of hepatocytes via the TLR4/PI3K/Akt/GSK-3B pathway
Paper: Inhibitory effect of oxymatrine on hepatocyte apoptosis via TLR4/PI3K/Akt/GSK-3β signaling pathway. Xian Zhang, et al. World J Gastroenterol. 2017 Jun 7;23(21):3839-3849. PMC5467070, F1
Possible Homo sapiens genes, matched automatically to the figure's text: LBP, CD14, TLR4, PDK1, GSK3B, BAX
Possible Mus musculus genes, matched automatically to the figure's text: Lbp, Cd14, Pdk1, Gsk3b, Bc1, Bax

Caption: Lipopolysaccharide induces apoptosis of hepatocytes via the TLR4/PI3K/Akt/GSK-3β pathway. LPS: Lipopolysaccharide; TLR: Toll-like receptor.
